Defective MUT causes MMAM

Organism: Homo sapiens
Source: Reactome R-HSA-3359478

Defects in MUT cause methylmalonic aciduria, mut type (MMAM; MIM:251000), an often fatal disorder of organic acid metabolism (Worgan et al. 2006).
Evidence (PubMed): 16281286

Parent pathway: Diseases of propionyl-CoA catabolism

Steps:

1. Defective MUT does not isomerise L-MM-CoA to SUCC-CoA
Failed reaction: it does not take place, and no products form. Normal inputs: L-MM-CoA
Location: mitochondrial matrix
Defective catalyst: 2xMMAA:mutant MUT:AdoCbl, lacking its normal methylmalonyl-CoA mutase activity (EC 5.4.99.2)
Methylmalonyl CoA mutase (MUT aka MCM) (Jansen et al. 1989) utilises adenosylcobalamin (AdoCbl) as a cofactor catalyzes interchange of a carbonylCoA group and a hydrogen atom in conversion of methylmalonyl CoA to form succinyl CoA, a precursor for the citric acid cycle. MUT has a homodimeric structure and is located in the mitochondrial matrix. Defects in MUT cause methylmalonic aciduria, mut type (MMAM; MIM:251000), an often fatal disorder of organic acid metabolism (Worgan et al. 2006). Patients with no residual MUT activity are defined as MMA mut(0); those with some residual MUT activity are defined as MMA mut(-). Mutations causing MMA mut(0) type of disorder include Q17*, W105R, A378E, R93H, G623R, G703R, N219Y, R108C and G215S (Ledley et al. 1990, Jansen & Ledley 1990, Raff et al 1991, Ledley & Rosenblatt 1997, Qureshi et al. 1994, Acquaviva et al. 2001, Acquaviva et al. 2005, Berger et al. 2001, Worgan et al. 2006, Cavicchi et al. 2006).
Where:
  L-MM-CoA = (R)-methylmalonyl-CoA(5-)
  2xMMAA:mutant MUT:AdoCbl = complex of mutant MUT:AdoCbl, 2xMMAA
  mutant MUT:AdoCbl = complex of AdoCbl, MUT mutants
  AdoCbl = cobamamide
  MUT mutants = any of MUT A378E (MMUT), MUT G215S (MMUT), MUT G623R (MMUT), MUT G703R (MMUT), MUT N219Y (MMUT), MUT Q17* (MMUT), MUT R108C (MMUT), MUT R93H (MMUT), MUT W105R (MMUT)
  2xMMAA = complex of 2 MMAA
Evidence (PubMed): 8990001, 11350191, 7909321, 16451139, 11528502, 2567699, 15643616, 1970180, 1977311, 1670635, 16281286

Genes (2): MMAA, MMUT